Relations of Homo sapiens AKR1D1 in KEGG, through Pathway Commons
Pathway Commons derived these pairs by rule from the database's reactions. Any PMIDs belong to those reactions, and may not test the pair.

AKR1D1 catalyses a step that follows the step catalysed by CHDH; FADS2; RETSAT; SCD5.
AKR1D1 catalyses a step that precedes the step catalysed by CHDH; FADS2; RETSAT; SCD5.